Gluconeogenesis in Streptococcus pneumoniae (strain ATCC BAA-255 / R6)

Class: Carbohydrate biosynthesis

Member: Glucose-6-phosphate isomerase, gene pgi (spr1882), UniProt Q8DN74, EC 5.3.1.9
  alpha-D-glucose 6-phosphate = beta-D-fructose 6-phosphate [RHEA:11816]
  Location: Cytoplasm
  Evidence for the pathway: by sequence model
Member: Triosephosphate isomerase, gene tpiA (spr1432), UniProt P66943, EC 5.3.1.1
  D-glyceraldehyde 3-phosphate = dihydroxyacetone phosphate [RHEA:18585]
  Location: Cytoplasm
  Evidence for the pathway: by sequence model
